Organism: Geobacillus kaustophilus (strain HTA426)

Sub-pathway: CTP from cytidine
Step 1 of 3: Uridine kinase, gene udk (GK2548), UniProt Q5KWV3, EC 2.7.1.48
  uridine + ATP = UMP + ADP + H(+) [RHEA:16825]
  cytidine + ATP = CMP + ADP + H(+) [RHEA:24674]
  Location: Cytoplasm
  Evidence for the pathway: by sequence model

Pathway: CTP biosynthesis via salvage pathway (pyrimidine metabolism) in Geobacillus kaustophilus (strain HTA426).
